multiple organisms: enzymatic reactions outside pathways, EC 4.5

Source: MetaCyc

Reactions:
- 3-chloro-D-alanine + thioglycolate => H+ + S-carboxymethyl-D-cysteine + chloride (EC 4.5.1.2; ALADEHYDCHLORO-RXN)
   enzyme: 3-chloro-D-alanine dehydrochlorinase [Escherichia coli], encoded by dcyD (b1919); inhibited by p-chloromercuribenzoate, L-penicillamine, D-penicillamine, phenylhydrazine, hydroxylamine; located in cytosol
